Fatty acid biosynthesis in Buchnera aphidicola subsp. Schizaphis graminum (strain Sg)

Class: Lipid metabolism

Member: Acyl carrier protein, gene acpP (BUsg_340), UniProt Q8K9J4
  Location: Cytoplasm
  Function: Carrier of the growing fatty acid chain in fatty acid biosynthesis.
  Evidence for the pathway: by sequence model
Member: 3-oxoacyl-[acyl-carrier-protein] synthase 1, gene fabB (BUsg_084), UniProt Q8KA28, EC 2.3.1.41
  a fatty acyl-[ACP] + malonyl-[ACP] + H(+) => a 3-oxoacyl-[ACP] + holo-[ACP] + CO2 [RHEA:22836]
  (3Z)-decenoyl-[ACP] + malonyl-[ACP] + H(+) => 3-oxo-(5Z)-dodecenoyl-[ACP] + holo-[ACP] + CO2 [RHEA:54940]
  Location: Cytoplasm
  Function: Involved in the type II fatty acid elongation cycle. Catalyzes the elongation of a wide range of acyl-ACP by the addition of two carbons from malonyl-ACP to an acyl acceptor. Can also use unsaturated fatty acids. Catalyzes a key reaction in unsaturated fatty acid (UFA) synthesis, the elongation of the cis-3-decenoyl-ACP produced by FabA.
  Evidence for the pathway: by similarity
Member: Malonyl CoA-acyl carrier protein transacylase, gene fabD (BUsg_338), UniProt Q8K9J6, EC 2.3.1.39
  holo-[ACP] + malonyl-CoA = malonyl-[ACP] + CoA [RHEA:41792]
Member: 3-oxoacyl-[acyl-carrier-protein] reductase FabG, gene fabG (BUsg_339), UniProt Q8K9J5, EC 1.1.1.100
  a (3R)-hydroxyacyl-[ACP] + NADP(+) = a 3-oxoacyl-[ACP] + NADPH + H(+) [RHEA:17397]
Member: Enoyl-[acyl-carrier-protein] reductase [NADH] FabI, gene fabI (BUsg_255), UniProt Q8K9Q6, EC 1.3.1.9
  a 2,3-saturated acyl-[ACP] + NAD(+) = a (2E)-enoyl-[ACP] + NADH + H(+) [RHEA:10240]
